Possible Homo sapiens genes, matched automatically to the figure's text: PNPLA7, SMPD3, PGAM1, ENO1, PKM, TECR, CERS4, MECR, ACAA2, GALC, ENPP1, PGM1, KHK, ALDOC, OXCT1, CSAD, TKT, ASS1, SUCLG2, GOT2, ACLY, RPIA, PRPS2, IDH1, UMPS, RRM1, ACO1, NAMPT, OAT, ALDH4A1, GSS, MGST3
Possible Mus musculus genes, matched automatically to the figure's text: Pnpla7, Smpd3, Pgam1, Eno1, Pkm, Tecr, Cers4, Mecr, Acaa2, Galc, Enpp1, Pgm1, Gpi1, H3, Khk, Aldoc, Oxct1, Asp2, Csad, Tkt, Ass1, Suclg2, Got2, Acly, Rpia, Prps2, Idh1, Umps, Rrm1, Aco1, Nampt, Oat, Aldh4a1, Gss, Mgst3

Caption: Metabolic module obtained for the example data of macrophages activated by IFNg + LPS. The KEGG network with atom topology was used. The module layout was done in Shiny GATOM. The shown pathway annotations were added separately.
Paper: Shiny GATOM: omics-based identification of regulated metabolic modules in atom transition networks. Mariia Emelianova, et al. Nucleic Acids Res. 2022 Jul 5;50(W1):W690-W696. PMC9252739, F1
Pathway figure: Shiny GATOM: omics-based identification of regulated metabolic modules in atom transition networks
